Pathway figure: Genetic variants in the Hedgehog signaling pathway genes are associated with gastric cancer risk in a Chinese Han population
Paper: Genetic variants in the Hedgehog signaling pathway genes are associated with gastric cancer risk in a Chinese Han population. Yujuan Zhang, et al. J Biomed Res. 2022 Jan;36(1):22-31. PMC8894289, F1

Caption: Flow diagram.
